Illustrates the inhibition of the canonical NFKB signaling pathway by disulfiram in renal fibrosis
Exploring disulfiram mechanisms in renal fibrosis: insights from biological data and computational approaches. Vishal S. Patil, et al. Front Pharmacol. 2025;16(NA). PMC11958968, F12

Illustrates the inhibition of the canonical NF-κB signaling pathway by disulfiram in renal fibrosis. TGF-β and other injury factors activate this pathway, leading to the phosphorylation of IκBα. This results in the release of NF-κB complex (p65 and p50), which translocates to the nucleus to promote the expression of genes related to epithelial-mesenchymal transition (EMT) and inflammatory cytokines. Disulfiram inhibits this pathway by preventing the phosphorylation of IκBα (in vitro), thereby blocking the release of the NF-κB complex. DSF was found to be unstable within the p65-p50 complex, and further investigations need to be carried out

Candidate Homo sapiens genes, from OCR of the figure and alias matching: ITK, SLC22A3, IKBKG, RELA, SYT1, GORASP1, WNK1, CD40, ARHGEF7, ASCC1, H3P40, TNF, IL6, IL1B, TGFB1, TGFB2, TGFB3
